ARMC5: innate immunity interactions
Curated in InnateDB. Organism: Homo sapiens.

CUL3 physically associates with ARMC5 (physical association). anti tag coimmunoprecipitation, epithelial cell, embryonic kidney cell line, PMID 21145461